Organism: Homo sapiens

Regulation collected from pathway and interaction resources:
PRKACA (cAMP-dependent protein kinase catalytic subunit alpha) activates [this gene product] [PhosphoSite, SIGNOR, iPTMnet; PMID 21357689]
PRKCA (Protein kinase C alpha type) acts on [this gene product] [PhosphoSite; PMID 17374744]
Phosphorylation at Thr341 by PRKCA [PhosphoSite]
Phosphorylation at Ser373 by PRKACA [PhosphoSite, SIGNOR; PMID 21357689]
Binding partners, no direction known: SFN [HINT, HPRD; PMID 12433946, 23601647, 30025189]

Intercellular roles and location: intracellular, ion channel, peripheral, plasma membrane, receptor, transmembrane, transporter

Target: KCNK9
Identifier: Q9NPC2
Protein name: Potassium channel subfamily K member 9